# hemin transport system permease protein
KEGG ortholog K09813
Symbol: hrtB

Pathways:
* ABC transporters (map02010)
* Two-component system (map02020)

Functional classification:
* KEGG Orthology (KO) > Brite Hierarchies > Protein families: signaling and cellular processes > Transporters
* Transporters > ABC transporters, prokaryotic type > ABC-2 type and other transporters > Hemin transporter

Cross-references:
* COG: COG0577
* TC: 3.A.1.122

References:
* Stauff DL and Skaar EP. The heme sensor system of Staphylococcus aureus. Contrib Microbiol 16:120-35 (2009) doi:10.1159/000219376
* Friedman DB et al. Staphylococcus aureus redirects central metabolism to increase iron availability. PLoS Pathog 2:e87 (2006) doi:10.1371/journal.ppat.0020087
* Bibb LA and Schmitt MP. The ABC transporter HrtAB confers resistance to hemin toxicity and is regulated in a hemin-dependent manner by the ChrAS two-component system in Corynebacterium  diphtheriae. J Bacteriol 192:4606-17 (2010) doi:10.1128/JB.00525-10
